Nickel
Anguilla anguilla, Comparative Toxicogenomics Database, MeSH D009532

Interactions in context:
- Nickel inhibits the reaction [AQP3 protein results in increased transport of Water] (PMID 19684221)
